NUDT16L1: innate immunity interactions
Curated in InnateDB. Organism: Homo sapiens.

- RNF2 interacts with NUDT16L1 (physical association). anti bait coimmunoprecipitation, epithelial cell, prostate gland, PMID 24457600; affinity chromatography technology, PMID 24457600